MNXR202819: reaction in the MetaNetX namespace

Reaction: 2',3'-cGAMP (MNXM1100360) + H2O (WATER) = 5'-pGpA(2'-5') (MNXM1409542) + H(+) (MNXM1)
Mass and charge balanced.

The same reaction in each source database:
- Rhea 78339: 2',3'-cGAMP + H2O = 5'-pGpA(2'-5') + H(+)
- Rhea 83415: 2',3'-cGAMP + H2O = 5'-O-phosphonoguanyl-(2'->5')-adenosine + H(+)
